# hmr-1
Organism: Caenorhabditis elegans
Protein name: Cadherin-related hmr-1

Ligands in cell-cell communication lists:
hmr-1 (Cadherin-related hmr-1): listed by Armingol 2022; Cell adhesion; membrane-bound; E-cadherin to E-cadherin; literature supported
par-3 (Partitioning defective protein 3): listed by Armingol 2022; Cell adhesion; membrane-bound; Cell polarity to E-cadherin; putative based on literature